Ionomycin
Sus scrofa, Comparative Toxicogenomics Database, MeSH D015759

Interactions in context:
- [Tetradecanoylphorbol Acetate co-treated with Ionomycin] results in increased secretion of CXCL8 protein (PMID 15912099)
